Reaction: 2-Methyleneglutarate <-> Methylitaconate (SABIO-RK)
Pathways: C5-branched dibasic acid metabolism; Microbial metabolism in diverse environments; Nicotinate and Nicotinamide metabolism
KEGG Reaction: R03908